Complex: Vasopressin V1a receptor
Organism: Homo sapiens
Source: CORUM
Cell line: HEK293T cells
Purification: coimmunoprecipitation
Reference: PMID 12554793
The finding that immature forms of the receptor can be immunoprecipitated as homo- and heterodimers and the detection by BRET of such oligomer in endoplasmic reticulum-enriched fractions suggest that the oligomerization processes take place early during biosynthesis. Treatment with agonists or antagonists did not modify the BRET, indicating that the dimerization state of the receptors is not regulated by ligand binding once they have reached the cell surface (PMID: 12554793). Vasopressin V1a receptors have been involved in the regulation of blood vessel vasoconstriction and in glycogenolysis (PMID: 19896898).
Synonyms: AVPR1A homodimer
Functions: glycogen catabolic process; G protein-coupled receptor signaling pathway; regulation of blood pressure; vasoconstriction; glucose homeostasis
Drugs: The neurohypophysial hormone vasopressin is essential for a wide range of physiological functions, including water reabsorption, cardiovascular homeostasis, hormone secretion, and social behavior. The actions of AVP are mediated by at least three distinct receptor subtypes: V1a, V1b, and V2 (PMID: 23073632). The V1a/V2 receptor antagonist conivaptan significantly reduced intracranial pressure and cerebral edema after traumatic brain injury (PMID: 23073632). Lypressin is a natural vasopressin analogue (the porcine antidiuretic hormone) and differs from vasopressin by one amino acid, Lys instead of Arg at position 8 (PMID: 35328489). Felypressin is a synthetic analogue of vasopressin (PMID: 35328489).

Subunits (1):
- AVPR1A (arginine vasopressin receptor 1A): Vasopressin V1a receptor; 2 copies
